#  Neamine phosphoribosyltransferase (Neamine phosphoribosyltransferase, btrL, UniProt A0A1D8G9Y9)

Organism: not recorded
EC: 2.4.2.49

## Reactions catalysed
Neamine + 5-Phospho-alpha-D-ribose 1-diphosphate <=> Pyrophosphate + 5''-Phosphoribostamycin